Olfr1047 (MGI:MGI:3030881)
Organism: Mus musculus
Type: Gene Ontology causal activity model

Annotated activities:
- Or8k3 acts causally upstream of or within sensory perception of smell [sequence alignment: PMID 14611657]
- Or8k3 acts causally upstream of or within G protein-coupled receptor signaling pathway [sequence alignment: PMID 14611657]
- Or8k3 has olfactory receptor activity [sequence alignment: PMID 14611657]
Other statements:
- Or8k3 (located in membrane) [sequence alignment: PMID 14611657]